Relations of Homo sapiens ANKHD1-EIF4EBP3 in Comparative Toxicogenomics Database, through Pathway Commons

ANKHD1-EIF4EBP3 is affected by O-methyleugenol [PMID 32234424]; copper(II) sulfate [PMID 19549813]; doxorubicin [PMID 29803840].